# MMP13
Organism: Homo sapiens
Protein name: Collagenase 3

Ligands in cell-cell communication lists:
MMP14 (Matrix metalloproteinase-14): listed by NicheNet v2